D-glyceraldehyde 3-phosphate(2-)
Type: small molecule
Organism: Homo sapiens
Identifier: CHEBI:59776

Curated causal relations that act on it:
1. ALDOA (Fructose-bisphosphate aldolase A) up-regulates the quantity of D-glyceraldehyde 3-phosphate(2-) (small molecule) by chemical modification.
  Evidence (PMID 16051738; Homo sapiens): Aldolase catalyzes the reversible conversion of FBP to glyceraldehyde-3-phosphate and dihydroxyacetone phosphate (DHAP; Figure 1). Aldolase is a tetramer of identical subunits of 40 kDa each, and 3 distinct isoenzymes have been identified: aldolase A, B, and C.
2. ALDOB (Fructose-bisphosphate aldolase B) up-regulates the quantity of D-glyceraldehyde 3-phosphate(2-) (small molecule) by chemical modification.
  Evidence (PMID 16051738; Homo sapiens): Aldolase catalyzes the reversible conversion of FBP to glyceraldehyde-3-phosphate and dihydroxyacetone phosphate (DHAP; Figure 1). Aldolase is a tetramer of identical subunits of 40 kDa each, and 3 distinct isoenzymes have been identified: aldolase A, B, and C.
3. ALDOC (Fructose-bisphosphate aldolase C) up-regulates the quantity of D-glyceraldehyde 3-phosphate(2-) (small molecule) by chemical modification.
  Evidence (PMID 16051738; Homo sapiens): Aldolase catalyzes the reversible conversion of FBP to glyceraldehyde-3-phosphate and dihydroxyacetone phosphate (DHAP; Figure 1). Aldolase is a tetramer of identical subunits of 40 kDa each, and 3 distinct isoenzymes have been identified: aldolase A, B, and C.
4. Aldolase (protein family: ALDOA, ALDOB, ALDOC) up-regulates the quantity of D-glyceraldehyde 3-phosphate(2-) (small molecule) by chemical modification.
  Evidence (PMID 16051738; Homo sapiens): Aldolase catalyzes the reversible conversion of FBP to glyceraldehyde-3-phosphate and dihydroxyacetone phosphate (DHAP; Figure 1). Aldolase is a tetramer of identical subunits of 40 kDa each, and 3 distinct isoenzymes have been identified: aldolase A, B, and C.
5. DERA (Deoxyribose-phosphate aldolase) up-regulates the quantity of D-glyceraldehyde 3-phosphate(2-) (small molecule) by chemical modification.
  Evidence (PMID 25229427; Homo sapiens): Deoxyribose-phosphate aldolase (EC 4.1.2.4), which converts 2-deoxy-d-ribose-5-phosphate into glyceraldehyde-3-phosphate and acetaldehyde, belongs to the core metabolism of living organisms. his study provides the first experimental evidence that DERA, which is mainly expressed in lung, liver and colon, is the human deoxyribose phosphate aldolase.
6. TKT (Transketolase) up-regulates the quantity of D-glyceraldehyde 3-phosphate(2-) (small molecule) by chemical modification.
  Evidence (PMID 24929114; Homo sapiens): Transketolase (TK, EC 2.2.1.1) is the key rate-limiting enzyme of the non-oxidative branch of the pentose phosphate pathway of carbohydrate transformation. TKs (with the exception of the enzymes of mammalian origin) are characterized by broad substrate specificity. Xylulose 5-phosphate (X5P), fructose 6-phosphate (F6P), erythrulose 4-phosphate, and sedoheptulose 7-phosphate are typical donor substrates of TK; ribose 5-phosphate (R5P), glyceraldehyde 3-phosphate (G3P), and erythrose 4-phosphate are typical acceptor substrates.
7. TPI1 (Triosephosphate isomerase) up-regulates the quantity of D-glyceraldehyde 3-phosphate(2-) (small molecule) by chemical modification.
  Evidence (PMID 16051738; Homo sapiens): Triosephosphate isomerase (TPI) is the glycolytic enzyme with the highest activity in vitro. TPI catalyzes the interconversion of glyceraldehyde-3-phosphate and DHAP (Figure 1). It consists of a dimer with 2 identical subunits of 248 amino acids (27 kDa).
8. 2-deoxy-D-ribofuranose 5-phosphate(2-) (small molecule) up-regulates the quantity of D-glyceraldehyde 3-phosphate(2-) (small molecule) as its precursor.
  Evidence (PMID 25229427; Homo sapiens): Deoxyribose-phosphate aldolase (EC 4.1.2.4), which converts 2-deoxy-d-ribose-5-phosphate into glyceraldehyde-3-phosphate and acetaldehyde, belongs to the core metabolism of living organisms. his study provides the first experimental evidence that DERA, which is mainly expressed in lung, liver and colon, is the human deoxyribose phosphate aldolase.
9. D-glyceraldehyde (small molecule) up-regulates the activity of D-glyceraldehyde 3-phosphate(2-) (small molecule) as its precursor.
  Evidence (PMID 24569995; Homo sapiens): Triokinase (EC 2.7.1.28) catalyzes the third and final step of the classical Hers pathway for fructose metabolism: the 1-OH group of the sugar is phosphorylated by fructokinase, the product fructose 1-phosphate is converted to dihydroxyacetone phosphate and d-glyceraldehyde by aldolase B, and finally d-glyceraldehyde (GA)4 is phosphorylated to d-glyceraldehyde 3-phosphate by triokinase
10. D-ribofuranose 5-phosphate(2-) (small molecule) up-regulates the quantity of D-glyceraldehyde 3-phosphate(2-) (small molecule) as its precursor.
  Evidence (PMID 24929114; Homo sapiens): Transketolase (TK, EC 2.2.1.1) is the key rate-limiting enzyme of the non-oxidative branch of the pentose phosphate pathway of carbohydrate transformation. TKs (with the exception of the enzymes of mammalian origin) are characterized by broad substrate specificity. Xylulose 5-phosphate (X5P), fructose 6-phosphate (F6P), erythrulose 4-phosphate, and sedoheptulose 7-phosphate are typical donor substrates of TK; ribose 5-phosphate (R5P), glyceraldehyde 3-phosphate (G3P), and erythrose 4-phosphate are typical acceptor substrates.
11. D-xylulose 5-phosphate(2-) (small molecule) up-regulates the quantity of D-glyceraldehyde 3-phosphate(2-) (small molecule) as its precursor.
  Evidence (PMID 24929114; Homo sapiens): Transketolase (TK, EC 2.2.1.1) is the key rate-limiting enzyme of the non-oxidative branch of the pentose phosphate pathway of carbohydrate transformation. TKs (with the exception of the enzymes of mammalian origin) are characterized by broad substrate specificity. Xylulose 5-phosphate (X5P), fructose 6-phosphate (F6P), erythrulose 4-phosphate, and sedoheptulose 7-phosphate are typical donor substrates of TK; ribose 5-phosphate (R5P), glyceraldehyde 3-phosphate (G3P), and erythrose 4-phosphate are typical acceptor substrates.
12. beta-D-fructofuranose 1,6-bisphosphate(4-) (small molecule) up-regulates the quantity of D-glyceraldehyde 3-phosphate(2-) (small molecule) as its precursor.
  Evidence (PMID 16051738; Homo sapiens): Aldolase catalyzes the reversible conversion of FBP to glyceraldehyde-3-phosphate and dihydroxyacetone phosphate (DHAP; Figure 1). Aldolase is a tetramer of identical subunits of 40 kDa each, and 3 distinct isoenzymes have been identified: aldolase A, B, and C.
13. glycerone phosphate(2-) (small molecule) up-regulates the quantity of D-glyceraldehyde 3-phosphate(2-) (small molecule) as its precursor.
  Evidence (PMID 16051738; Homo sapiens): Triosephosphate isomerase (TPI) is the glycolytic enzyme with the highest activity in vitro. TPI catalyzes the interconversion of glyceraldehyde-3-phosphate and DHAP (Figure 1). It consists of a dimer with 2 identical subunits of 248 amino acids (27 kDa).
14. GAPDH (Glyceraldehyde-3-phosphate dehydrogenase) down-regulates the quantity of D-glyceraldehyde 3-phosphate(2-) (small molecule) by chemical modification.
  Evidence (PMID 11724794; Homo sapiens): GAPDH is commonly known as a key enzyme in glycolysis (GAPDH catalyzes the NAD-mediated oxidative phosphorylation of glyceraldehyde 3-phosphate to 1,3-diphosphoglycerate), a number of intriguing intracellular roles have been reported including modulation of the cytoskeleton, kinase activity, and the promotion of vesicle fusion
15. GAPDHS (Glyceraldehyde-3-phosphate dehydrogenase, testis-specific) down-regulates the quantity of D-glyceraldehyde 3-phosphate(2-) (small molecule) by chemical modification.
  Evidence (PMID 11724794; Homo sapiens): GAPDH is commonly known as a key enzyme in glycolysis (GAPDH catalyzes the NAD-mediated oxidative phosphorylation of glyceraldehyde 3-phosphate to 1,3-diphosphoglycerate), a number of intriguing intracellular roles have been reported including modulation of the cytoskeleton, kinase activity, and the promotion of vesicle fusion
16. TALDO1 (Transaldolase) down-regulates the quantity of D-glyceraldehyde 3-phosphate(2-) (small molecule) by chemical modification.
  Evidence (PMID 19401148; Homo sapiens): Transaldolase (TAL, sedoheptulose 7-phosphate: d-glyceraldehyde 3-phosphate dihydroxyacetone transferase; EC number 2.2.1.2) is a cofactor-less enzyme of the pentose phosphate pathway (PPP) (Fig. 1A and B). It catalyzes the reversible transfer of a three carbon unit ("dihydroxyacetone") between various sugar phosphates (from 3 to 8 carbon atoms in length). Physiological donor compounds are ketose sugar phosphates as fructose 6-phosphate or sedoheptulose 7-phosphate. Acceptor compounds are aldose sugar phosphates as glyceraldehyde 3-phosphate and erythrose 4-phosphate.
17. TKFC (Triokinase/FMN cyclase) down-regulates the quantity of D-glyceraldehyde 3-phosphate(2-) (small molecule) by chemical modification.
  Evidence (PMID 24569995; Homo sapiens): Triokinase (EC 2.7.1.28) catalyzes the third and final step of the classical Hers pathway for fructose metabolism: the 1-OH group of the sugar is phosphorylated by fructokinase, the product fructose 1-phosphate is converted to dihydroxyacetone phosphate and d-glyceraldehyde by aldolase B, and finally d-glyceraldehyde (GA)4 is phosphorylated to d-glyceraldehyde 3-phosphate by triokinase